Upf3a (MGI:MGI:1914281)
GO-CAM causal activity model. Organism: Mus musculus.

Annotated activities:
- Upf3a has mRNA binding [sequence orthology: GO_REF:0000008]
- Upf3a has protein sequestering activity; input Upf2; occurs in cytoplasm (part of seminiferous tubule); part of negative regulation of nuclear-transcribed mRNA catabolic process, nonsense-mediated decay (occurs in cytoplasm (part of seminiferous tubule)) [genetic interaction, mutant phenotype, sequence orthology: GO_REF:0000008, PMID 27040500]
- Upf3a has protein sequestering activity; input Upf2; occurs in cytoplasm (part of embryo); part of negative regulation of nuclear-transcribed mRNA catabolic process, nonsense-mediated decay (occurs in cytoplasm (part of embryo)) [genetic interaction, mutant phenotype, sequence orthology: GO_REF:0000008, PMID 27040500]
Other statements:
- Upf3a (located in nucleus) [sequence orthology: GO_REF:0000008]